Relations of Homo sapiens SCN9A in PhosphoSitePlus, through Pathway Commons

SCN9A has its phosphorylation controlled by FYN [PMID 29790812].